Organism: Zea mays (Maize)

Member: Probable phytol kinase, chloroplastic, UniProt Q2N2K4, EC 2.7.1.182
  phytol + CTP = phytyl phosphate + CDP + H(+) [RHEA:38055]
  Location: Plastid, chloroplast membrane; Multi-pass membrane protein
Member: Tocopherol cyclase, chloroplastic, gene SXD1, UniProt Q94FY8, EC 5.5.1.24
  2,3-dimethyl-6-phytylbenzene-1,4-diol => gamma-tocopherol [RHEA:37983] PMID:12913173
  Location: Plastid, chloroplast
  Function: Involved in the synthesis of tocopherols (vitamin E), which presumably protect photosynthetic complexes from oxidative stress (Probable). Catalyzes the conversion of 2,3-dimethyl-5-phytyl-1,4-hydroquinone (DMPQ) to gamma-tocopherol (PubMed:12913173).
  Evidence for the pathway: curator inference

Pathway: tocopherol biosynthesis (cofactor biosynthesis) in Zea mays (Maize).
